# CadR-PbrR regulon

Organism: Tolumonas auensis DSM 9187
Source: RegPrecise 3
Regulator type: Transcription factor
Regulation mode: activator
Size: 1 genes in 1 operons
Method: comparative genomics reconstruction; positions are relative to the first gene's start codon

Regulated operons:
Operon cadA
  Site: ACCCTGTAGTTACTATAGGGT at -78 (score 6.7)
  cadA (Tola_1749): Lead, cadmium, zinc and mercury transporting ATPase (EC 3.6.3.3)

Biological process: Lead resistance; Cadmium resistance
Effector: Lead ion, (Pb2+); Cadmium, ion (Cd2+)
Regulator family: MerR
Regulator locus tag: Tola_1748
Regulog: CadR-PbrR - Psychromonadaceae/Aeromonadales
